protein-coupled estrogen receptor 1 (GPER) activation leads to Decreased, ERαβ heterodimers
Key event relationship 3247, AOP-Wiki
Upstream event: protein-coupled estrogen receptor 1 (GPER) activation
Downstream event: Decreased, ERαβ heterodimers

Part of:
- Binding and activation of GPER leading to learning and memory impairments (AOP 535)